Regulator: ICE1 (interactor of little elongation complex ELL subunit 1)
Species: Homo sapiens
Database: CollecTRI2
Regulator class: candidate transcription cofactor
Content: signed links from curated resources and from text mining of abstracts (ExTRI2); counts in brackets are statements of an increase or a decrease

Repressed targets (1):
- TOP2A (DNA topoisomerase II alpha): ExTRI2 (0 up, 3 down); PMID 10405635, 9553115

Targets with no sign in the literature, given a positive sign by the database's default rules (1):
- CEBPZ (CCAAT enhancer binding protein zeta): ExTRI2; PMID 29056551
